A KEGG ortholog group

[Pathways]
GnRH secretion (map04929)

[Functional classification]
KEGG Orthology (KO) > Brite Hierarchies > Protein families: signaling and cellular processes > Ion channels
Ion channels > Voltage-gated cation channels > Cyclic nucleotide-gated channel (HCN)

This ortholog is hyperpolarization activated cyclic nucleotide-gated potassium channel 3.
KEGG ortholog K04956
Symbol: HCN3

[Genes in model organisms]
Homo sapiens (human): HCN3
Mus musculus (house mouse): Hcn3
Rattus norvegicus (rat): Hcn3

[Cross-references]
GO: 0005249
TC: 1.A.1.5

[References]
Stieber J et al. Functional expression of the human HCN3 channel. J Biol Chem 280:34635-43 (2005) doi:10.1074/jbc.M502508200
Ludwig A et al. A family of hyperpolarization-activated mammalian cation channels. Nature 393:587-91 (1998) PMID:9634236
